EC 3.2.1.23: beta-galactosidase (BRENDA) (part 2 of 15)
Reaction: beta-D-galactopyranosyl-(1-4)-beta-D-galactopyranosyl-(1-6)-beta-D-galactopyranosyl-(1-3)-beta-D-galactopyranose + 3 H2O = 4 beta-D-galactopyranose

Lind, D.L.; Daniel, R.M.; Cowan, D.A.; Morgan, H.W. beta-Galactosidase from a strain of the anaerobic thermophile, Thermoanaerobacter (1989), Enzyme Microb. Technol., 11, 180-186.
Organisms: Thermoanaerobacter sp., Thermoanaerobacter sp. TP6-B1
Substrates and products: lactose + H2O -> D-glucose + D-galactose [Thermoanaerobacter sp., Thermoanaerobacter sp. TP6-B1]; methyl O-beta-galactoside + H2O -> methanol + beta-D-galactose [Thermoanaerobacter sp., Thermoanaerobacter sp. TP6-B1]; methylthio-beta-D-galactoside + H2O -> galactose + methanethiol [Thermoanaerobacter sp., Thermoanaerobacter sp. TP6-B1]; o-nitrophenyl-beta-D-galactoside + H2O -> o-nitrophenol + beta-D-galactose [Thermoanaerobacter sp., Thermoanaerobacter sp. TP6-B1]; p-nitrophenyl alpha-L-arabinoside + H2O -> p-nitrophenol + alpha-L-arabinose [Thermoanaerobacter sp., Thermoanaerobacter sp. TP6-B1]
Metals and ions: K+ (0.1 M, activates) [Thermoanaerobacter sp.]; Li+ (0.1 M, activates) [Thermoanaerobacter sp.]; Na+ (0.1 M, activates) [Thermoanaerobacter sp.]
Activators (+): 2-mercaptoethanol (1 mM, activates) [Thermoanaerobacter sp.]; Cys (1 mM, activates) [Thermoanaerobacter sp.]; dithiothreitol (1 mM, activates) [Thermoanaerobacter sp.]; EDTA (1 mM, activates) [Thermoanaerobacter sp.]
Inhibitors (-): Ca2+ (1.5 mM, 45% inhibition) [Thermoanaerobacter sp.]; Co2+ (1.5 mM, complete inhibition) [Thermoanaerobacter sp.]; Cu2+ (1.5 mM, complete inhibition) [Thermoanaerobacter sp.]; Fe2+ (1.5 mM, complete inhibition) [Thermoanaerobacter sp.]; Fe3+ (1.5 mM, complete inhibition) [Thermoanaerobacter sp.]; Mg2+ (1.5 mM, 56% inhibition) [Thermoanaerobacter sp.]; Ni2+ (1.5 mM, complete inhibition) [Thermoanaerobacter sp.]; PCMB [Thermoanaerobacter sp.]; phenylmethylsulfonyl fluoride [Thermoanaerobacter sp.]; Zn2+ (1.5 mM, complete inhibition) [Thermoanaerobacter sp.]
KM: 4.3 mM for o-nitrophenyl-beta-D-galactoside [Thermoanaerobacter sp.]
kcat: 431 s-1 for o-nitrophenyl-beta-D-galactoside [Thermoanaerobacter sp.]
Specific activity: 99 µmol/min/mg (at 70°C) [Thermoanaerobacter sp.]
Localisation: intracellular [Thermoanaerobacter sp.]
Molecular weight: 154000 Da (gel filtration) [Thermoanaerobacter sp.]
pH optimum: 6 (hydrolysis of o-nitrophenyl-beta-D-galactoside) [Thermoanaerobacter sp.]
pH range: 5.2-7.6 (more than 50% of maximal activity at pH 5.2 and at pH 7.6) [Thermoanaerobacter sp.]
Thermal stability: 70 °C (half-life: 220 min) [Thermoanaerobacter sp.]; 75 °C (half-life: 155 min) [Thermoanaerobacter sp.]

Mbuyi-Kalala, A.; Schnek, A.G.; Leonis, J. Separation and characterization of four enzyme forms of beta-galactosidase from Saccharomyces lactis (1988), Eur. J. Biochem., 178, 437-443.
Organisms: Kluyveromyces lactis
Substrates and products: o-nitrophenyl-beta-D-galactoside + H2O -> o-nitrophenol + beta-D-galactose
Metals and ions: Ca2+ (0.32 mM, activates isoenzyme betaG550); K+ (0.32 mM KCl, activates isoenzyme betaG550); Mg2+ (0.32 mM MgCl2, activates isoenzyme betaG550 and betaG19); Na+ (0.32 mM NaCl or NaF, activates isoenzyme betaG550)
KM: 0.1 mM for o-nitrophenyl-beta-D-galactoside (isoenzyme betaG630); 2.5 mM for o-nitrophenyl-beta-D-galactoside (isoenzyme betaG550); 2.6 mM for o-nitrophenyl-beta-D-galactoside (isoenzyme betaG41); 12.5 mM for o-nitrophenyl-beta-D-galactoside (isoenzyme betaG19)
kcat: 1 s-1 for o-nitrophenyl-beta-D-galactoside (isoenzyme betaG41); 5 s-1 for o-nitrophenyl-beta-D-galactoside (isoenzyme betaG630); 888 s-1 for o-nitrophenyl-beta-D-galactoside (isoenzyme betaG550)
Molecular weight: 19000 Da (isoenzyme betaG19, gel filtration); 41000 Da (isoenzyme betaG41, gel filtration); 550000 Da (isoenzyme betaG550, gel filtration); 630000 Da (isoenzyme betaG630, gel filtration)
pH optimum: 7
Purification: 4 isoenzymes: betaG630, betaG550, betaG41 and betaG19

Priyolkar, M.R.; Nair, C.K.K.; Pradhan, D.S. Purification and characterisation of an inducible beta-galactosidase from Corynebacterium murisepticum (1989), Arch. Microbiol., 151, 49-53.
Organisms: Corynebacterium murisepticum
Natural substrates and products: the enzyme is inducible by lactose and galactose
Substrates and products: lactose + H2O -> D-glucose + D-galactose; o-nitrophenyl-beta-D-galactoside + H2O -> o-nitrophenol + beta-D-galactose
KM: 4.4 mM for o-nitrophenyl-beta-D-galactoside; 16.7 mM for lactose
Subunits: dimer (2 * 100000, SDS-PAGE)
Molecular weight: 100000 Da (2 * 100000, SDS-PAGE); 190500 Da (gel filtration)
pH optimum: 7

Konno, H.; Katoh, K.; Kubota, I. Subunit structure and amino acid analysis of beta-galactosidase purified from carrot cell cultures (1988), Phytochemistry, 27, 1301-1302.
Organisms: Daucus carota
Source tissue: cell culture
Subunits: dimer (2 * 50000, SDS-PAGE)
Molecular weight: 50000 Da (2 * 50000, SDS-PAGE); 104000 Da (gel filtration)

Miyazaki, Y. Purification, crystallization, and properties of beta-galactosidase from Bacillus macerans (1988), Agric. Biol. Chem., 52, 625-631.
Organisms: Paenibacillus macerans
Substrates and products: lactose + H2O -> D-glucose + D-galactose; p-nitrophenyl-beta-D-galactoside + H2O -> p-nitrophenol + beta-D-galactose
Inhibitors (-): Ag+ (0.1 mM AgNO3, complete inhibition); Cu2+ (0.1 mM, complete inhibition); D-galactose; Hg2+ (0.1 mM HgCl2, complete inhibition); iodoacetate; PCMB; Tris
KM: 2 mM for p-nitrophenyl-beta-D-galactoside; 30 mM for lactose
Specific activity: 279.2 µmol/min/mg
Subunits: tetramer (4 * 78000, SDS-PAGE)
Molecular weight: 78000 Da (4 * 78000, SDS-PAGE); 320000 Da (gel filtration)
pH optimum: 6.5
pH stability: 6-9 (30°C, 2 h, enzyme retains above 95% of its activity)
Thermal stability: 37 °C (in presence of 50 mM glycine, stable below); 60 °C (10 min, complete loss of activity)

O'Mahony, M.R.; Kelly, C.T.; Fogarty, W.M. Extracellular beta-galactosidase of Paecilomyces varioti (1988), Biochem. Soc. Trans., 16, 183-184.
Organisms: Paecilomyces variotii
Substrates and products: lactose + H2O -> D-glucose + D-galactose; o-nitrophenyl-beta-D-galactoside + H2O -> o-nitrophenol + beta-D-galactose (weak activity)
Inhibitors (-): 1-D-galactosylamine (mixed-type inhibition); D-glucono-delta-lactone (mixed-type inhibition); p-hydroxymercuribenzoate (1 mM, complete inactivation); PCMB (10 mM, 20% loss of activity)
KM: 64 mM for lactose
Localisation: extracellular
Post-translational modification: glycoprotein
pH optimum: 3.5
Temperature optimum: 50 °C
Thermal stability: 50 °C (3 h, in presence of 4% w/v lactose, completely stable)
Application: nutrition (enzyme is a potential catalyst in whey-processing programmes)

Kelly, C.T.; O'Mahony, M.R.; Fogarty, W.M. A novel thermostable extracellular beta-galactosidase of Paecilomyces varioti (1988), Appl. Microbiol. Biotechnol., 27, 383-388.
Organisms: Paecilomyces variotii
Substrates and products: cellobiose + H2O -> 2 D-glucose (41.7% of the activity with lactose); gentiobiose + H2O -> 2 beta-D-glucose (14.3% of the activity with lactose); lactose + H2O -> D-glucose + D-galactose; o-nitrophenyl-beta-D-galactoside + H2O -> o-nitrophenol + beta-D-galactose (weak activity); p-nitrophenyl-beta-D-glucoside + H2O -> p-nitrophenol + beta-D-glucose (20.6% of the activity with lactose)
Inhibitors (-): 1-D-galactosylamine (mixed-type inhibition); Ba2+ (10 mM, 28% inhibition); Cu2+ (10 mM, 28% inhibition); D-glucono-delta-lactone (mixed-type inhibition); Fe2+ (10 mM, 20% inhibition); Hg2+ (10 mM, complete inactivation); Ni2+ (10 mM, 28% inhibition); p-hydroxymercuribenzoate (1 mM, complete inactivation); PCMB
KM: 64 mM for lactose
Localisation: extracellular
Post-translational modification: glycoprotein
Molecular weight: 94000 Da (gel filtration)
pH optimum: 3.5
Temperature optimum: 50 °C
Thermal stability: 50 °C (3 h, in presence of 4% w/v lactose, completely stable)

Smart, J.; Richardson, B. Molecular properties and sensitivity to cations of beta-gaklactosidase from Streptomyces thermophilus with four enzyme substrates (1987), Appl. Microbiol. Biotechnol., 26, 177-185.
Organisms: Streptococcus thermophilus
Substrates and products: 4-methylumbelliferyl-beta-D-galactoside + H2O -> 4-methylumbelliferone + beta-D-galactose; lactose + H2O -> D-glucose + D-galactose; o-nitrophenyl-beta-D-galactoside + H2O -> o-nitrophenol + beta-D-galactose; p-nitrophenyl-beta-D-galactoside + H2O -> p-nitrophenol + beta-D-galactose
Metals and ions: K+ (synergistic activation with Mg2+ and Na+ or Mg2+ and K+. Na+ is the better activator with either o-nitrophenyl-D-galactoside or 4-methylumbelliferyl-beta-D-galactoside as substrates while K+ is the better activator of lactose and p-nitrophenyl-beta-D-galactoside); Mg2+ (synergistic activation with Mg2+ and Na+ or Mg2+ and K+. Na+ is the better activator with either o-nitrophenyl-D-galactoside or 4-methylumbelliferyl-beta-D-galactoside as substrates while K+ is the better activator of lactose and p-nitrophenyl-beta-D-galactoside); Na+ (synergistic activation with Mg2+ and Na+ or Mg2+ and K+. Na+ is the better activator with either o-nitrophenyl-D-galactoside or 4-methylumbelliferyl-beta-D-galactoside as substrates while K+ is the better activator of lactose and p-nitrophenyl-beta-D-galactoside)
Inhibitors (-): D-galactose; Na+ (competitive inhibitor of the Mg2+ and K+ activated reaction with either lactose or p-nitrophenyl-beta-D-galactoside)
KM: effect of cations on the Km-value; 7 mM for lactose (in presence of 0.25 mM Mg2+, 50 mM K+ and 50 mM Na+); 13 mM for lactose (in presence of 0.25 mM Mg2+ and 50 mM Na+); 19 mM for lactose (in presence of 2 mM Mg2+ and 50 mM K+); 26 mM for lactose (in presence of 0.25 mM Mg2+ and 50 mM K+); 67 mM for lactose (in presence of 0.05 mM Mg2+ and 50 mM K+); 138 mM for lactose (in presence of 0.25 mM Mg2+)
Specific activity: 466 µmol/min/mg
Subunits: x * 116000, SDS-PAGE
Molecular weight: 116000 Da (x * 116000, SDS-PAGE); 186000 Da (enzyme form A2, gel filtration); 204000 Da (enzyme form A1, gel filtration); 282000 Da (enzyme form B1, gel filtration)
Purification: enzyme form A1, A2, and B1

Lau, H.K.F. Physicochemical characterization of human intestinal lactase (1987), Biochem. J., 241, 567-572.
Organisms: Homo sapiens
Substrates and products: cellobiose + H2O -> 2 D-glucose; lactose + H2O -> D-glucose + D-galactose; o-nitrophenyl beta-D-fucoside + H2O -> o-nitrophenol + beta-D-fucose; o-nitrophenyl-beta-D-galactoside + H2O -> o-nitrophenol + beta-D-galactose; p-nitrophenyl-beta-D-galactoside + H2O -> p-nitrophenol + beta-D-galactose; p-nitrophenyl-beta-D-glucoside + H2O -> p-nitrophenol + beta-D-glucose; phlorizin + H2O -> D-galactose + ?
Specific activity: 23 µmol/min/mg
Source tissue: intestine (small intestine brush-border membrane)
Subunits: x * 170000, SDS-PAGE
Molecular weight: 170000 Da (x * 170000, SDS-PAGE); 380000 Da (gel filtration)
pH optimum: 6
pH range: 5-7 (about 75% of maximal activity at pH 5.0 and at pH 7.0)
Thermal stability: 45 °C (50 min, about 50% loss of phlorizin hydrolase activity, about 70% loss of lactase activity)

Konno, H.; Yamasaki, Y.; Katoh, K. Purification and characterization of beta-galactosidase from cell suspension cultures of Marchantia polymorpha (1986), Plant Sci., 44, 97-104.
Organisms: Marchantia polymorpha
Substrates and products: galactan + H2O -> galactose (product: + small amounts of glucose and arabinose); p-nitrophenyl-beta-D-galactoside + D-glucose -> lactose + p-nitrophenol (transgalactosylation); p-nitrophenyl-beta-D-galactoside + H2O -> p-nitrophenol + beta-D-galactose
Inhibitors (-): Ag2+; Cu2+; D-galactono-1,4-lactone; D-galactose; D-glucono-delta-lactone; Hg2+
KM: 0.625 mM for p-nitrophenyl beta-D-galactopyranoside
Source tissue: cell culture
Subunits: monomer (1 * 62000, SDS-PAGE)
Molecular weight: 62000 Da (1 * 62000, SDS-PAGE); 67000 Da (gel filtration)
pH optimum: 2.6 (glycine/HCl buffer); 3.4 (McIlvaine buffer)
pH range: 2.2-4.6 (about 50% of maximal activity at pH 2.2 and at pH 4.6)
Temperature optimum: 50 °C
pH stability: 6-7 (30°C, 16 h, stable)
Thermal stability: 50 °C (pH 4.0, 20 min, 50% loss of activity); 60 °C (pH 4.0, 20 min, complete loss of activity)
Storage: -20°C, stable for at least 2 months

Patel, G.B.; Mackenzie, C.R.; Agnew, B.J. Properties and potential advantages of beta-galactosidase from Bacteroides polypragmatus (1985), Appl. Microbiol. Biotechnol., 22, 114-120.
Organisms: Bacteroides polypragmatus
Substrates and products: lactose + H2O -> D-glucose + D-galactose; o-nitrophenyl-beta-D-galactoside + H2O -> o-nitrophenol + beta-D-galactose
Metals and ions: Mg2+ (required, optimal concentration 5-10 mM)
Activators (+): 2-mercaptoethanol; Cys (activates); dithiothreitol (activates)
Inhibitors (-): p-nitrophenyl-beta-D-thiogalactoside
KM: 0.43 mM for o-nitrophenyl-beta-D-galactoside; 9.09 mM for lactose
Subunits: 57000 and 103000, 2 protein bands detected, SDS-PAGE
Molecular weight: 57000 Da (57000 and 103000, 2 protein bands detected, SDS-PAGE); 210000-220000 Da (gel filtration)
pH optimum: 6.8 (hydrolysis of o-nitrophenyl-beta-D-galactoside)
pH range: 5.4-7.8 (pH 5.4: 7.4% of maximal activity, pH 7.8: 16.2% of maximal activity)
Temperature optimum: 45 °C (hydrolysis of o-nitrophenyl-beta-D-galactoside)
Temperature range: 35-50 °C (35°C: 70% of maximal activity, 50°C: 20% of maximal activity)
Thermal stability: 35 °C (stable for up to 13 h, 7% loss of activity after 25 h); 40 °C (stable for 3 h)
Storage: 5°C to 7°C, 10% v/v gycerol, 20% loss of activity after 4 weeks, complete inactivation in absence of glycerol

Bhalla, P.L.; Dalling, M.J. Characteristics of a beta-galactosidase associated with the stroma of chloroplasts prepared from mesophyll protoplasts of the primary leaf of wheat (1984), Plant Physiol., 76, 92-95.
Organisms: Triticum aestivum
Protein: L. cv. Egret
Substrates and products: 4-methylumbelliferyl-beta-D-galactoside + H2O -> 4-methylumbelliferone + beta-D-galactose; 5-bromo-4-chloro-3-indoxyl-beta-galactoside + H2O -> 5-bromo-4-chloro-3-indoxol + beta-D-galactose; 6-bromo-2-naphthyl-beta-galactoside + H2O -> 6-bromo-2-naphthol + beta-D-galactose; lactose + H2O -> D-glucose + D-galactose; monogalactosyldiacylglycerol + H2O -> galactose + diacylglycerol; phenyl-beta-D-galactoside + H2O -> phenol + beta-D-galactose
Localisation: chloroplast stroma; vacuole
Source tissue: leaf (primary leaf)
pH optimum: 3.5-4.3 (enzyme from vacuole); 4.8 (enzyme from chloroplast)

Cowan, D.A.; Daniel, R.M.; Martin, A.M.; Morgan, H.W. Some properties of a beta-galactosidase from an extremely thermophilic bacterium (1984), Biotechnol. Bioeng., 26, 1141-1145.
Organisms: Thermus sp., Thermus sp. 4-1A
Natural substrates and products: inducible enzyme [Thermus sp., Thermus sp. 4-1A]
Substrates and products: o-nitrophenyl-beta-D-galactoside + H2O -> o-nitrophenol + beta-D-galactose [Thermus sp., Thermus sp. 4-1A]
Activators (+): 2-mercaptoethanol [Thermus sp.]; Cys [Thermus sp.]; dithiothreitol [Thermus sp.]; EDTA (activates) [Thermus sp.]; phenylmethyl sulfonyl fluoride [Thermus sp.]
Inhibitors (-): cellobiose (hydrolysis of p-nitrophenyl-beta-D-galactoside) [Thermus sp.]; Cu+ [Thermus sp.]; Cu2+ [Thermus sp.]; D-galactose (hydrolysis of p-nitrophenyl-beta-D-galactoside) [Thermus sp.]; D-glucose (hydrolysis of p-nitrophenyl-beta-D-galactoside) [Thermus sp.]; Fe2+ [Thermus sp.]; Fe3+ (weak) [Thermus sp.]; iodoacetate [Thermus sp.]; lactose (hydrolysis of p-nitrophenyl-beta-D-galactoside) [Thermus sp.]; Mn2+ (weak) [Thermus sp.]; Ni2+ (weak) [Thermus sp.]; PCMB [Thermus sp.]; xylose (hydrolysis of p-nitrophenyl-beta-D-galactoside) [Thermus sp.]; Zn2+ [Thermus sp.]
KM: 5.5 mM for o-nitrophenyl-beta-D-galactoside (soluble and immobilized enzyme) [Thermus sp.]; 43 mM for lactose (soluble and immobilized enzyme) [Thermus sp.]
Specific activity: 62.83 µmol/min/mg [Thermus sp.]
pH optimum: 6 (soluble and immobilized enzyme) [Thermus sp.]
Thermal stability: 90 °C (at pH 8, stable up to) [Thermus sp.]
Purification: partial [Thermus sp.]

Nadder de Macias, M.E.; Manca de Nadra, M.C.; Strasser de Saad, A.M.; Pesce de Ruiz Holgado, A.A.; Oliver, G. Isolation and properties of beta-galactosidase of a strain of Lactobacillus helveticus isolated from natural whey starter (1983), J. Appl. Biochem., 5, 275-281.
Organisms: Lactobacillus helveticus
Substrates and products: o-nitrophenyl-beta-D-galactoside + H2O -> o-nitrophenol + beta-D-galactose
Inhibitors (-): D-galactose; D-galactose 6-phosphate; D-glucose; Lactate (noncompetitive); lactose
KM: 0.0446 mM for o-nitrophenyl-beta-D-galactoside
Subunits: tetramer (4 * 65000, SDS-PAGE)
Molecular weight: 65000 Da (4 * 65000, SDS-PAGE); 257000 Da (gel filtration)
pH optimum: 6.5 (in 50 mM phosphate buffer)
Temperature optimum: 42 °C
Thermal stability: MgCl2 protects from thermal denaturation; 50 °C (56% loss of activity after 3 min, 36% loss of activity in presence of 20 mM MgCl2)

Takenishi, S.; Watanabe, Y.; Miwa, T.; Kobayashi, R. Purification and some properties of beta-galactosidase from Penicillium multicolor (1983), Agric. Biol. Chem., 47, 2533-2540.
Organisms: Penicillium multicolor
Substrates and products: lactose + H2O -> D-glucose + D-galactose; o-nitrophenyl-beta-D-galactoside + H2O -> o-nitrophenol + beta-D-galactose; p-nitrophenyl-beta-D-galactoside + H2O -> p-nitrophenol + beta-D-galactose; phenyl-beta-D-galactoside + H2O -> phenol + beta-D-galactose
Inhibitors (-): Cu2+; Hg2+; p-aminophenyl beta-D-thiogalactoside
KM: 0.6 mM for o-nitrophenyl-beta-D-galactoside; 8.9 mM for lactose
Specific activity: 145 µmol/min/mg
Post-translational modification: glycoprotein (15% of the carbohydrate is mannose)
Subunits: monomer (1 * 130000, SDS-PAGE)
Molecular weight: 126000 Da (gel filtration); 130000 Da (1 * 130000, SDS-PAGE)
pH optimum: 4
Temperature optimum: 60 °C
Temperature range: 30-70 °C (30°C: about 40% of maximal activity, 70°C: about 30% of maximal activity)
pH stability: 3.5-7.5 (40°C, 3 h, stable); 5.6 (room temperature, 10 days, retains more than 90% of maximal activity)
Thermal stability: 45 °C (pH 5.6, 15 min, retains more than 95% of its activity below)

Nader de Macias, M.E.; Manca de Nadra, M.C.; Strasser de Saad, A.M.; Pesce de Riuz Holgado, A.A.; Oliver, G. Isolation and purification of beta-galactosidase of Lactobacillus murinus CNRZ 313 (1983), Curr. Microbiol., 9, 99-104.
Organisms: Ligilactobacillus murinus, Ligilactobacillus murinus CNRZ 131
Protein: CNRZ 131 [Ligilactobacillus murinus, Ligilactobacillus murinus CNRZ 131]
Metals and ions: K+ (10 mM, slight activation) [Ligilactobacillus murinus]; Mg2+ (10 mM MgCl2, 3fold higher activity) [Ligilactobacillus murinus]; Mn2+ (10 mM, slight activation) [Ligilactobacillus murinus]; Na+ (slight activation) [Ligilactobacillus murinus]
Activators (+): 2-mercaptoethanol [Ligilactobacillus murinus]; dithiothreitol [Ligilactobacillus murinus]
Inhibitors (-): Ca2+ (10 mM CaCl2, 74% inhibition) [Ligilactobacillus murinus]; Cys [Ligilactobacillus murinus]; glutathione [Ligilactobacillus murinus]
Molecular weight: 170000 Da (gel filtration) [Ligilactobacillus murinus]
pH optimum: 7 (in 50 mM phosphate buffer) [Ligilactobacillus murinus]
Temperature optimum: 45 °C [Ligilactobacillus murinus]
Thermal stability: 50 °C (55% loss of activity after 4 min, 83% loss of activity after 10 min, 33% loss of activity after 4 min in presence of 10 mM MgCl2, 52% loss of activity after 10 min in presence of 10 mM MgCl2) [Ligilactobacillus murinus]

Takahashi, T.; Sugahara, T.; Yamaya, S. Purification and characterization of a beta-galactosidase from Treponema phagedenis (Reiter strain) (1983), Curr. Microbiol., 8, 341-345.
Organisms: Treponema phagedenis, Treponema phagedenis Reiter
Protein: Reiter strain [Treponema phagedenis, Treponema phagedenis Reiter]
Substrates and products: lactose + H2O -> D-glucose + D-galactose [Treponema phagedenis, Treponema phagedenis Reiter]; o-nitrophenyl-beta-D-galactoside + H2O -> o-nitrophenol + beta-D-galactose [Treponema phagedenis, Treponema phagedenis Reiter]; p-nitrophenyl-beta-D-galactoside + H2O -> p-nitrophenol + beta-D-galactose [Treponema phagedenis, Treponema phagedenis Reiter]
Inhibitors (-): Cd2+ [Treponema phagedenis]; Cu2+ [Treponema phagedenis]; Hg2+ [Treponema phagedenis]; PCMB [Treponema phagedenis]; Zn2+ [Treponema phagedenis]
KM: 0.29 mM for p-nitrophenyl-beta-D-galactoside [Treponema phagedenis]; 0.36 mM for o-nitrophenyl-beta-D-galactoside [Treponema phagedenis]; 5.4 mM for lactose [Treponema phagedenis]
Specific activity: 1126 µmol/min/mg [Treponema phagedenis]
Subunits: hexamer (6 * 90000, SDS-PAGE) [Treponema phagedenis]
Molecular weight: 90000 Da (6 * 90000, SDS-PAGE) [Treponema phagedenis]; 580000 Da (gel filtration) [Treponema phagedenis]
pH optimum: 6.5 (hydrolysis of p-nitrophenyl-beta-D-galactoside) [Treponema phagedenis]
Temperature optimum: 50 °C (hydrolysis of p-nitrophenyl-beta-D-galactoside) [Treponema phagedenis]
pH stability: 6.5 (37°C, 1 h, stable only around) [Treponema phagedenis]
Thermal stability: 35 °C (pH 6.5, 5 min, stable up to) [Treponema phagedenis]

Abe, M.; Higashi, S. beta-Glucosidase and beta-galactosidase from the periplasmic space of Rhizobium trifolii cells (1982), J. Gen. Appl. Microbiol., 28, 551-562.
Organisms: Rhizobium leguminosarum, Rhizobium leguminosarum 4S
Substrates and products: lactose + H2O -> D-glucose + D-galactose [Rhizobium leguminosarum, Rhizobium leguminosarum 4S]; O-beta-D-galactosyl-1,3-D-arabinoside + H2O -> beta-D-galactose + D-arabinose [Rhizobium leguminosarum, Rhizobium leguminosarum 4S]; p-nitrophenyl-beta-D-glucoside + H2O -> p-nitrophenol + beta-D-glucose [Rhizobium leguminosarum, Rhizobium leguminosarum 4S]; phenyl-beta-D-galactoside + H2O -> phenol + beta-D-galactose [Rhizobium leguminosarum, Rhizobium leguminosarum 4S]
Inhibitors (-): Cu2+ [Rhizobium leguminosarum]; Fe2+ [Rhizobium leguminosarum]; Hg2+ [Rhizobium leguminosarum]; PCMB [Rhizobium leguminosarum]; Zn2+ [Rhizobium leguminosarum]
Localisation: periplasmic space [Rhizobium leguminosarum]
Molecular weight: 122000 Da (gel filtration) [Rhizobium leguminosarum]
pH optimum: 6.4 [Rhizobium leguminosarum]
pH range: 5.5-7.7 (pH 5.5: about 50% of maximal activity, pH 7.7: about 30% of maximal activity) [Rhizobium leguminosarum]
Temperature range: 30-50 °C (30°C: about 45% of maximal activity, 50°C: about 25% of maximal activity) [Rhizobium leguminosarum]
pH stability: 6-7.2 (rapid inactivation below pH 6.0 and above pH 7.2) [Rhizobium leguminosarum]

Chaubet, N.; Pareilleux, A. Characterization of beta-galactosidases of Medicago sativa suspension-cultured cells growing on lactose. Effect of the growth substrate on the activities (1982), Z. Pflanzenphysiol., 106, 401-407.
Organisms: Medicago sativa
Natural substrates and products: induction by lactose
Substrates and products: o-nitrophenyl-beta-D-galactoside + H2O -> o-nitrophenol + beta-D-galactose
Metals and ions: K+ (maximal activation of cell wall enzyme and extracellular enzyme by Na+ and Zn2+); Mg2+ (maximal activation of intracellular enzyme by Mg2+ or Mn2+); Mn2+ (maximal activation of intracellular enzyme by Mg2+ or Mn2+); Zn2+ (maximal activation of cell wall enzyme and extracellular enzyme by Na+ and Zn2+)
Inhibitors (-): Cu2+ (inhibition of intracellular enzyme, no inhibition of extracellular enzyme and cell wall enzyme); D-galactose; D-glucose (no inhibition); EDTA (inhibition of intracellular enzyme, no inhibition of extracellular enzyme and cell wall enzyme); Hg2+; lactose
Localisation: cell wall; extracellular; intracellular
Source tissue: cell culture; cell suspension culture
Molecular weight: 50000-125000 Da (various isoenzymes, gel filtration); 125000 Da (cell wall enzyme, gel filtration); 260000 Da (intracellular enzyme, gel filtration)
pH optimum: 4 (cell wall enzyme and extracellular enzyme); 7 (intracellular enzyme)
Temperature optimum: 42 °C (cell wall enzyme); 46 °C (intracellular enzyme); 58 °C (extracellular enzyme)

Itoh, T.; Suzuki, M.; Adachi, S. Production and characterization of beta-galactosidase from lactose-fermenting yeasts (1982), Agric. Biol. Chem., 46, 899-904.
Organisms: Kluyveromyces marxianus, Kluyveromyces marxianus B57, Torulopsis sphaerica, Torulopsis sphaerica J28, Wickerhamiella versatilis, Wickerhamiella versatilis M6
Protein: and strain A60 [Kluyveromyces marxianus, Kluyveromyces marxianus B57]
Substrates and products: lactose + H2O -> D-galactose + D-glucose [Torulopsis sphaerica, Torulopsis sphaerica J28]; o-nitrophenyl-beta-D-galactoside + H2O -> o-nitrophenol + beta-D-galactose [Kluyveromyces marxianus, Wickerhamiella versatilis, Torulopsis sphaerica, Torulopsis sphaerica J28, Wickerhamiella versatilis M6, Kluyveromyces marxianus B57]
Metals and ions: Mn2+ (0.2 mM, slight activation) [Kluyveromyces marxianus, Wickerhamiella versatilis, Torulopsis sphaerica]
Inhibitors (-): Ca2+ (0.2 mM, 55-65% inhibition) [Kluyveromyces marxianus, Wickerhamiella versatilis]; Ca2+ [Torulopsis sphaerica]; cellobiose (slight inhibition) [Kluyveromyces marxianus, Torulopsis sphaerica, Wickerhamiella versatilis]; D-galactose (slight inhibition) [Kluyveromyces marxianus, Torulopsis sphaerica, Wickerhamiella versatilis]; D-glucose (slight inhibition) [Kluyveromyces marxianus, Torulopsis sphaerica, Wickerhamiella versatilis]; fructose (slight inhibition) [Kluyveromyces marxianus, Torulopsis sphaerica, Wickerhamiella versatilis]; Hg2+ (0.2 mM, complete inhibition) [Kluyveromyces marxianus, Torulopsis sphaerica]; Hg2+ [Wickerhamiella versatilis]; iodoacetamide [Kluyveromyces marxianus, Torulopsis sphaerica, Wickerhamiella versatilis]; maltose (slight inhibition) [Kluyveromyces marxianus, Torulopsis sphaerica, Wickerhamiella versatilis]; Mg2+ (weak) [Kluyveromyces marxianus, Wickerhamiella versatilis]; Mg2+ [Torulopsis sphaerica]; NEM [Kluyveromyces marxianus, Torulopsis sphaerica, Wickerhamiella versatilis]; sucrose (slight inhibition) [Kluyveromyces marxianus, Torulopsis sphaerica, Wickerhamiella versatilis]; xylose (slight inhibition) [Torulopsis sphaerica, Wickerhamiella versatilis]; Zn2+ (0.2 mM) [Kluyveromyces marxianus, Wickerhamiella versatilis]; Zn2+ [Torulopsis sphaerica]
KM: 2.09 mM for o-nitrophenyl-beta-D-galactoside [Torulopsis sphaerica]; 2.82 mM for o-nitrophenyl-beta-D-galactoside (strain A60) [Kluyveromyces marxianus]; 3.45 mM for o-nitrophenyl-beta-D-galactoside (strain B57) [Kluyveromyces marxianus]; 3.45 mM for o-nitrophenyl-beta-D-galactoside (strain M6) [Wickerhamiella versatilis]; 16.7 mM for lactose (strain A60) [Kluyveromyces marxianus]; 25 mM for lactose [Torulopsis sphaerica]
Molecular weight: 200000 Da (strain B57, gel filtration) [Kluyveromyces marxianus]; 215000 Da (strain A60, gel filtration) [Kluyveromyces marxianus]; 226000 Da (gel filtration) [Wickerhamiella versatilis]; 233000 Da (gel filtration) [Torulopsis sphaerica]
pH optimum: 7 [Wickerhamiella versatilis, Torulopsis sphaerica]; 7.5 [Kluyveromyces marxianus]
Temperature optimum: 30 °C [Kluyveromyces marxianus, Wickerhamiella versatilis, Torulopsis sphaerica]
Thermal stability: 35 °C (10 min, 50% loss of activity) [Kluyveromyces marxianus, Wickerhamiella versatilis, Torulopsis sphaerica]; 45 °C (10 min, complete inactivation) [Kluyveromyces marxianus, Wickerhamiella versatilis, Torulopsis sphaerica]
Storage: 4°C, lyophilized preparation, stable for 6 months [Kluyveromyces marxianus, Wickerhamiella versatilis, Torulopsis sphaerica]

Levin, R.E.; Mahoney, R.R. Purification and characterization of beta-galactosidase from a strain of Bacillus coagulans (1981), Antonie van Leeuwenhoek, 47, 53-64.
Organisms: Weizmannia coagulans, Weizmannia coagulans L4
Natural substrates and products: constitutive enzyme [Weizmannia coagulans, Weizmannia coagulans L4]
Substrates and products: lactose + H2O -> D-glucose + D-galactose [Weizmannia coagulans, Weizmannia coagulans L4]; o-nitrophenyl-beta-D-galactoside + H2O -> o-nitrophenol + beta-D-galactose [Weizmannia coagulans, Weizmannia coagulans L4]
Activators (+): EDTA (0.001 M, 23% increase of activity) [Weizmannia coagulans]
Inhibitors (-): Cu2+ (0.001 M, complete inhibition) [Weizmannia coagulans]; D-galactose (competitive) [Weizmannia coagulans]; dextrose (noncompetitive) [Weizmannia coagulans]; Fe2+ (0.001 M, complete inhibition) [Weizmannia coagulans]; Fe3+ (0.001 M, complete inhibition) [Weizmannia coagulans]; Hg2+ (0.001 M, complete inhibition) [Weizmannia coagulans]; maltose [Weizmannia coagulans]; raffinose [Weizmannia coagulans]; sorbose [Weizmannia coagulans]; xylose [Weizmannia coagulans]; Zn2+ (0.001 M, 47% loss of activity) [Weizmannia coagulans]
KM: 4.2 mM for o-nitrophenyl-beta-D-galactoside (at 55°C) [Weizmannia coagulans]; 4.2-5.6 mM for o-nitrophenyl-beta-D-galactoside [Weizmannia coagulans]; 5.6 mM for o-nitrophenyl-beta-D-galactoside (at 30°C) [Weizmannia coagulans]; 50 mM for lactose (at 55°C) [Weizmannia coagulans]
Molecular weight: 430000 Da (gel filtration) [Weizmannia coagulans]
pH optimum: 6 (hydrolysis of o-nitrophenyl-beta-D-galactoside) [Weizmannia coagulans]; 6.5 (hydrolysis of lactose) [Weizmannia coagulans]
Temperature optimum: 30 °C (hydrolysis of o-nitrophenyl-beta-D-galactoside) [Weizmannia coagulans]; 55 °C (hydrolysis of lactose) [Weizmannia coagulans]
Thermal stability: 55 °C (30 min, 70% loss of activity, 42% loss of activity in presence of 2 mg/ml bovine serum albumin) [Weizmannia coagulans]
Storage: 4°C, 72 h, stable [Weizmannia coagulans]

Ohtakara, A.; Hayashi, N.; Mitsutomi, M. Purification and some properties of acid beta-galactosidase from Pycnoporus cinnabarinus (1981), J. Ferment. Technol., 59, 325-328.
Organisms: Trametes cinnabarina
Substrates and products: lactose + H2O -> D-glucose + D-galactose; p-nitrophenyl-beta-D-galactoside + H2O -> p-nitrophenol + beta-D-galactose
Inhibitors (-): Ca2+ (10 mM CaCl2, 6% inhibition); Co2+ (10 mM CoCl2, 5% inhibition); Cu2+ (10 mM CuSO4, 45% inhibition); D-galactose; Hg2+ (10 mM HgCl2, 12% inhibition); lactose; Zn2+ (10 mM ZnSO4, 12% inhibition)
KM: 0.95 mM for p-nitrophenyl-beta-D-galactoside; 33 mM for lactose
Specific activity: 28 µmol/min/mg
Subunits: dimer (2 * 58000, SDS-PAGE)
Molecular weight: 58000 Da (2 * 58000, SDS-PAGE); 110000 Da (gel filtration)
pH optimum: 2.4
pH stability: 3-6 (37°C, 2 h, stable)
Thermal stability: 45 °C (pH 2.4, 15 min, stable below); 60 °C (15 min, complete inactivation)

Komp, M.; Hess, D. Multiple beta-galactosidase activities in Petunia hybrida: separation and characterization (1981), Phytochemistry, 20, 973-976.
Organisms: Petunia x hybrida
Protein: multiple forms: H1, H2, H3 and H4
Substrates and products: o-nitrophenyl-beta-D-galactoside + H2O -> o-nitrophenol + beta-D-galactose
KM: 0.182 mM for o-nitrophenyl-beta-D-galactoside (enzyme form H4); 0.95 mM for o-nitrophenyl-beta-D-galactoside (enzyme form H3); 1.05 mM for o-nitrophenyl-beta-D-galactoside (enzyme form H1); 1.33 mM for o-nitrophenyl-beta-D-galactoside (enzyme form H2)
pH optimum: 4.3
Temperature optimum: 55 °C

Buonocore, V.; Sgambati, O.; de Rosa, M.; Esposito, E.; Gambacorta, A. A constitutive beta-galactosidase from the extreme thermoacidophile archaebacterium Caldariella acidophila: properties of the enzyme in the free state and in immobilized whole cells (1980), J. Appl. Biochem., 2, 390-397.
Organisms: Caldariella acidophila
Natural substrates and products: constitutive enzyme
Substrates and products: 4-nitrophenyl beta-D-galactopyranoside + H2O -> 4-nitrophenol + beta-D-galactopyranose; lactose + H2O -> D-glucose + D-galactose
KM: 0.67 mM for 4-nitrophenyl beta-D-galactopyranoside; 61.5 mM for lactose
Specific activity: 11.6 µmol/min/mg
pH optimum: 5 (hydrolysis of p-nitrophenyl-beta-D-galactoside); 5-6 (hydrolysis of lactose)
Temperature optimum: 80 °C
Thermal stability: 70 °C (half-life: 550 h, half life of the enzyme in whole cells entrapped in a polyacrylamide gel in presence of lactose: 28 days); 85 °C (half-life: 550 h)
Purification: partial

Etcheberrigaray, J.L.; Vattuone, M.A.; Sampietro, A.R. beta-Galactosidase from sugar cane (1986), Phytochemistry, 20, 49-51.
Organisms: Saccharum officinarum
Substrates and products: lactose + H2O -> D-glucose + D-galactose; o-nitrophenyl-beta-D-galactoside + H2O -> o-nitrophenol + beta-D-galactose; p-nitrophenyl-beta-D-galactoside + H2O -> p-nitrophenol + beta-D-galactose; phenyl-beta-D-galactoside + H2O -> phenol + beta-D-galactose
Metals and ions: Co2+ (30 mM, 6% activation); Mg2+ (30 mM, 20% activation); Mn2+ (30 mM, 25% activation); Zn2+ (30 mM, 10% activation)
Activators (+): 2-mercaptoethanol (75 mM, 13% activation); Cys (16-24 mM, 10% activation); ethanol (0.84 M, 32% activation); sucrose (350 mM, 5% activation)
Inhibitors (-): Cys (8 mM, 7.5% inhibition); Hg2+ (0.005 mM, 64.5% inhibition); sucrose (30 mM, 10% inhibition)
Localisation: cell wall (most of the activity is associated with); intracellular (12-16% of the activity)
Source tissue: leaf (blades and sheaths); root (elongation zone and hair zone); stem
pH optimum: 4.3
pH stability: 4.5-6.7 (37°C, maximal stability)
Thermal stability: 47 °C (pH 4, 60 min, 42% loss of activity); 50 °C (50 min, complete inactivation)